Txnip (MGI:MGI:1889549)
GO-CAM causal activity model. Organism: Mus musculus.

Annotated activities:
- Txnip has enzyme inhibitor activity [PMID 10843682]
- Txnip acts causally upstream of or within protein import into nucleus [PMID 18555775]
- Txnip acts causally upstream of or within response to oxidative stress [PMID 10843682]
- Txnip acts causally upstream of or within negative regulation of transcription by RNA polymerase II (input Nppa) [PMID 18555775]
- Txnip acts causally upstream of or within platelet-derived growth factor receptor signaling pathway [PMID 17143286]
- Txnip has protein binding [PMID 10843682]
- Txnip has protein binding; input Txn1 [PMID 18555775]
- Txnip has protein binding; input Dnajb5 [PMID 18555775]
Other statements:
- Txnip (located in cytoplasm) [PMID 10843682]